FLOT1 (Homo sapiens): relations recorded in PhosphoSitePlus

FLOT1 has its phosphorylation controlled by FYN [PMID 19258392, 22461510, 25814448, 25884760]; PRKCA [PMID 21399631, 31753918]; SRC [PMID 24983503].